NADH dehydrogenase (ubiquinone) 1 alpha subcomplex subunit 2
KEGG ortholog K03946
Symbol: NDUFA2

Pathways:
* Oxidative phosphorylation (map00190)
* Metabolic pathways (map01100)
* Thermogenesis (map04714)
* Retrograde endocannabinoid signaling (map04723)
* Non-alcoholic fatty liver disease (map04932)
* Alzheimer disease (map05010)
* Parkinson disease (map05012)
* Amyotrophic lateral sclerosis (map05014)
* Huntington disease (map05016)
* Prion disease (map05020)
* Pathways of neurodegeneration - multiple diseases (map05022)
* Chemical carcinogenesis - reactive oxygen species (map05208)
* Diabetic cardiomyopathy (map05415)

Modules:
* NADH dehydrogenase (ubiquinone) 1 alpha subcomplex (M00146)

Diseases:
* Mitochondrial complex I deficiency (H00473)

Genes in model organisms:
* Homo sapiens (human): NDUFA2
* Mus musculus (house mouse): Ndufa2
* Drosophila melanogaster (fruit fly): ND-B8
* Caenorhabditis elegans (nematode): ndua-2
* Arabidopsis thaliana (thale cress): AT5G47890
* Rattus norvegicus (rat): 120099907, Ndufa2
* Danio rerio (zebrafish): ndufa2
* Oryza sativa japonica (Japanese rice): 4335450

Cross-references:
* TC: 3.D.1.6

References:
* Ton C et al. Identification and primary structure of five human NADH-ubiquinone oxidoreductase subunits. Biochem Biophys Res Commun 241:589-94 (1997) PMID:9425316
